LINC02562 (Homo sapiens): relations recorded in Comparative Toxicogenomics Database

LINC02562 is affected by S-(1,2-dichlorovinyl)-L-cysteine [PMID 35811015]; lipopolysaccharide [PMID 35811015].